Drug group: Norethisterone
KEGG drug group DG00456

[Class]
- Hormonal agent
- DG02004  Progesterone
- DG01666  Progesterone receptor agonist

[Members]
- D00182  Norethindrone (USP); Norethisterone (JP18)  <JP/US>
- D00953  Norethindrone acetate (USP); Norethisterone acetate (JAN)  <US>
- D08285  Norethisterone enantate

[Comment]
- ATC code: G03AC01 G03DC02
